A mathematical model


Rules and equations
- d(Fe1)/dt = 1 / TSe * (-Fe1 + heav(Ve1 - W))
- d(Se1)/dt = 1 / TSe * (-Se1 + Fe1)
- d(Fe2)/dt = 1 / TSe * (-Fe2 + heav(Ve2 - W))
- d(Se2)/dt = 1 / TSe * (-Se2 + Fe2)
- d(Fe3)/dt = 1 / TSe * (-Fe3 + heav(Ve3 - W))
- d(Se3)/dt = 1 / TSe * (-Se3 + Fe3)
- d(Fe4)/dt = 1 / TSe * (-Fe4 + heav(Ve4 - W))
- d(Se4)/dt = 1 / TSe * (-Se4 + Fe4)
- d(Fe5)/dt = 1 / TSe * (-Fe5 + heav(Ve5 - W))
- d(Se5)/dt = 1 / TSe * (-Se5 + Fe5)
- d(Fe6)/dt = 1 / TSe * (-Fe6 + heav(Ve6 - W))
- d(Se6)/dt = 1 / TSe * (-Se6 + Fe6)
- d(Fe7)/dt = 1 / TSe * (-Fe7 + heav(Ve7 - W))
- d(Se7)/dt = 1 / TSe * (-Se7 + Fe7)
- d(Fe8)/dt = 1 / TSe * (-Fe8 + heav(Ve8 - W))
- d(Se8)/dt = 1 / TSe * (-Se8 + Fe8)
- d(Fi1)/dt = 1 / TSi * (-Fi1 + heav(Vi1 - W))
- d(Si1)/dt = 1 / TSi * (-Si1 + Fi1)
- d(Fi2)/dt = 1 / TSi * (-Fi2 + heav(Vi2 - W))
- d(Si2)/dt = 1 / TSi * (-Si2 + Fi2)
- d(Ve1)/dt = (-Minf(Ve1)) * (Ve1 - 0.5) - 26 * Re1 * (Ve1 + 0.95) - GCe * Ce1 * (Ve1 - 1.2) - GHe * He1 * (Ve1 + 0.95) - GSi * (Ve1 + 0.75) * AlI - GSee * (Ve1 + 0) * Se2 + Ie
- d(Re1)/dt = 1 / TRe1 * (-Re1 + Rinf(Ve1))
- d(Ce1)/dt = 1 / 14 * (-Ce1 + Cinf(Ve1))
- d(He1)/dt = 1 / 45 * (-He1 + 3 * Ce1)
- d(Ve2)/dt = (-Minf(Ve2)) * (Ve2 - 0.5) - 26 * Re2 * (Ve2 + 0.95) - GCe * Ce2 * (Ve2 - 1.2) - GHe * He2 * (Ve2 + 0.95) - GSi * (Ve2 + 0.75) * AlI - GSee * (Ve2 + 0) * (Se1 + Se3) + Ie
- d(Re2)/dt = 1 / TRe2 * (-Re2 + Rinf(Ve2))
- d(Ce2)/dt = 1 / 14 * (-Ce2 + Cinf(Ve2))
- d(He2)/dt = 1 / 45 * (-He2 + 3 * Ce2)
- d(Ve3)/dt = (-Minf(Ve3)) * (Ve3 - 0.5) - 26 * Re3 * (Ve3 + 0.95) - GCe * Ce3 * (Ve3 - 1.2) - GHe * He3 * (Ve3 + 0.95) - GSi * (Ve3 + 0.75) * AlI - GSee * (Ve3 + 0) * (Se2 + Se4) + Ie
- d(Re3)/dt = 1 / TRe3 * (-Re3 + Rinf(Ve3))
- d(Ce3)/dt = 1 / 14 * (-Ce3 + Cinf(Ve3))
- d(He3)/dt = 1 / 45 * (-He3 + 3 * Ce3)
- d(Ve4)/dt = (-Minf(Ve4)) * (Ve4 - 0.5) - 26 * Re4 * (Ve4 + 0.95) - GCe * Ce4 * (Ve4 - 1.2) - GHe * He4 * (Ve4 + 0.95) - GSi * (Ve4 + 0.75) * AlI - GSee * (Ve4 + 0) * (Se3 + Se5) + Ie
- d(Re4)/dt = 1 / TRe4 * (-Re4 + Rinf(Ve4))
- d(Ce4)/dt = 1 / 14 * (-Ce4 + Cinf(Ve4))
- d(He4)/dt = 1 / 45 * (-He4 + 3 * Ce4)
- d(Ve5)/dt = (-Minf(Ve5)) * (Ve5 - 0.5) - 26 * Re5 * (Ve5 + 0.95) - GCe * Ce5 * (Ve5 - 1.2) - GHe * He5 * (Ve5 + 0.95) - GSi * (Ve5 + 0.75) * AlI - GSee * (Ve5 + 0) * (Se4 + Se6) + Ie
- d(Re5)/dt = 1 / TRe5 * (-Re5 + Rinf(Ve5))
- d(Ce5)/dt = 1 / 14 * (-Ce5 + Cinf(Ve5))
- d(He5)/dt = 1 / 45 * (-He5 + 3 * Ce5)
- d(Ve6)/dt = (-Minf(Ve6)) * (Ve6 - 0.5) - 26 * Re6 * (Ve6 + 0.95) - GCe * Ce6 * (Ve6 - 1.2) - GHe * He6 * (Ve6 + 0.95) - GSi * (Ve6 + 0.75) * AlI - GSee * (Ve6 + 0) * (Se5 + Se7) + Ie
- d(Re6)/dt = 1 / TRe6 * (-Re6 + Rinf(Ve6))
- d(Ce6)/dt = 1 / 14 * (-Ce6 + Cinf(Ve6))
- d(He6)/dt = 1 / 45 * (-He6 + 3 * Ce6)
- d(Ve7)/dt = (-Minf(Ve7)) * (Ve7 - 0.5) - 26 * Re7 * (Ve7 + 0.95) - GCe * Ce7 * (Ve7 - 1.2) - GHe * He7 * (Ve7 + 0.95) - GSi * (Ve7 + 0.75) * AlI - GSee * (Ve7 + 0) * (Se6 + Se8) + Ie
- d(Re7)/dt = 1 / TRe7 * (-Re7 + Rinf(Ve7))
- d(Ce7)/dt = 1 / 14 * (-Ce7 + Cinf(Ve7))
- d(He7)/dt = 1 / 45 * (-He7 + 3 * Ce7)
- d(Ve8)/dt = (-Minf(Ve8)) * (Ve8 - 0.5) - 26 * Re8 * (Ve8 + 0.95) - GCe * Ce8 * (Ve8 - 1.2) - GHe * He8 * (Ve8 + 0.95) - GSi * (Ve8 + 0.75) * AlI - GSee * (Ve8 + 0) * Se7 + Ie
- d(Re8)/dt = 1 / TRe8 * (-Re8 + Rinf(Ve8))
- d(Ce8)/dt = 1 / 14 * (-Ce8 + Cinf(Ve8))
- d(He8)/dt = 1 / 45 * (-He8 + 3 * Ce8)
- d(Vi1)/dt = (-Minf(Vi1)) * (Vi1 - 0.5) - 26 * Ri1 * (Vi1 + 0.95) - GCi * Ci1 * (Vi1 - 1.2) - GSi * (Vi1 + 0.75) * Si2 - GSei * (Vi1 - 0) * AlE
- d(Ri1)/dt = 1 / TRi1 * (-Ri1 + Rinf(Vi1))
- d(Ci1)/dt = 1 / 14 * (-Ci1 + Cinf(Vi1))
- d(Vi2)/dt = (-Minf(Vi2)) * (Vi2 - 0.5) - 26 * Ri2 * (Vi2 + 0.95) - GCi * Ci2 * (Vi2 - 1.2) - GSi * (Vi2 + 0.75) * Si1 - GSei * (Vi2 - 0) * AlE
- d(Ri2)/dt = 1 / TRi2 * (-Ri2 + Rinf(Vi2))
- d(Ci2)/dt = 1 / 14 * (-Ci2 + Cinf(Vi2))
- AlE = Se1 + Se2 + Se3 + Se4 + Se5 + Se6 + Se7 + Se8
- AlI = Si1 + Si2
- n = (Ve1 + Ve2 + Ve3 + Ve4 + Ve5 + Ve6 + Ve7 + Ve8) / 8
- t = time

Functions
- max(x, y) = {x if x > y; otherwise y}
- min(x, y) = {x if x < y; otherwise y}
- heav(x) = {0 if x < 0; 0.5 if x = 0; 1 if x > 0}
- mod(x, y) = {x - y * ceiling(x / y) if x < 0 xor y < 0; otherwise x - y * floor(x / y)}
- Cinf(V) = 8 * (V + 0.725)^2
- Minf(V) = 17.8 + 47.6 * V + 33.8 * V * V
- Rinf(V) = 1.24 + 3.7 * V + 3.2 * V * V

Parameters
Ve1 = -0.75; Ve2 = -0.745; Ve3 = -0.73; Ve4 = -0.74; Ve5 = -0.72; Ve6 = -0.735; Ve7 = -0.71; Ve8 = -0.715; Vi1 = -0.75; Vi1 = -0.71;  = 0.26;  = 0.1
 = 0.1;  = 0.26;  = 0.1; Ie = 0.6; GCe = 0.1; GCi = 0.25; GHe = 4;  = 2.1;  = 2.2;  = 2.3;  = 2.15;  = 2.25
 = 2.16;  = 2.12;  = 2.22; GSee = 3; GSei = 1.5; GSi = 3;  = 1.5; TSe = 2; TSi = 8; W = -0.1; Fe1 = 0; Se1 = 0
Fe2 = 0; Se2 = 0; Fe3 = 0; Se3 = 0; Fe4 = 0; Se4 = 0; Fe5 = 0; Se5 = 0; Fe6 = 0; Se6 = 0; Fe7 = 0; Se7 = 0
Fe8 = 0; Se8 = 0; Fi1 = 0; Si1 = 0; Fi2 = 0; Si2 = 0; Re1 = 0; Ce1 = 0; He1 = 0; Re2 = 0; Ce2 = 0; He2 = 0
Re3 = 0; Ce3 = 0; He3 = 0; Re4 = 0; Ce4 = 0; He4 = 0; Re5 = 0; Ce5 = 0; He5 = 0; Re6 = 0; Ce6 = 0; He6 = 0
Re7 = 0; Ce7 = 0; He7 = 0; Re8 = 0; Ce8 = 0; He8 = 0; Ri1 = 0; Ci1 = 0; Vi2 = 0; Ri2 = 0; Ci2 = 0

This is Fig5Cbot.ode (SBML model, repository matthiaskoenig/sbmlutils).



XPP model
This model was converted from XPP ode format to SBML using sbmlutils-0.1.5a6.
# Kuznetsova and Deth, JCN, 2007 # 10-cell model: 8 E cells (Ve1, Ve2, ...Ve8) and 2 I (Vi1, Vi2) cells # only EE neighbours are connected, all E to I # variables: V-voltage, R-K channel, C-Ca channel, H- Ca dependent K chanel, S,F - synapse # different init condit
init Ve1=-0.75 Ve2=-0.745 Ve3=-0.73 Ve4=-0.74 Ve5=-0.72 Ve6=-0.735 Ve7=-0.71 Ve8=-0.715 init Vi1=-0.75 Vi1=-0.71 init Re[1...8]=0.26 init Ce[1...8]=0.1 init He[1...8]=0.1 init Ri[1...2]=0.26 init Ci[1...2]=0.1
par Ie=0.6 #continuos input in all E cells, canceled in I cells par GCe=0.1, GCi=0.25 par GHe=4.0
par TRe[1]=2.1 par TRe[2]=2.2 par TRe[3]=2.3 par TRe[4]=2.15 par TRe[5]=2.25 par TRe[6]=2.16 par TRe[7]=2.12 par TRe[8]=2.22
# this is time constant for K channel in E cells, it is varied from 6 to 2
par GSee=3. #6/2, 3 par GSei=1.5 #6/4 par GSi=3. #from I to E and I to I par TRi[1..2]=1.5 # the same for in I cells, usualy it is not varied
par TSe=2., TSi=8. #par ESe=0, ESi=-0.75 #excit=0 inhib=-0.75 par W=-0.1
AlE=Se1+Se2+Se3+Se4+Se5+Se6+Se7+Se8 Fe1'=(1./TSe)*(-Fe1+heav(Ve1-W)) Se1'=(1./TSe)*(-Se1+Fe1) Fe2'=(1./TSe)*(-Fe2+heav(Ve2-W)) Se2'=(1./TSe)*(-Se2+Fe2) Fe3'=(1./TSe)*(-Fe3+heav(Ve3-W)) Se3'=(1./TSe)*(-Se3+Fe3) Fe4'=(1./TSe)*(-Fe4+heav(Ve4-W)) Se4'=(1./TSe)*(-Se4+Fe4) Fe5'=(1./TSe)*(-Fe5+heav(Ve5-W)) Se5'=(1./TSe)*(-Se5+Fe5) Fe6'=(1./TSe)*(-Fe6+heav(Ve6-W)) Se6'=(1./TSe)*(-Se6+Fe6) Fe7'=(1./TSe)*(-Fe7+heav(Ve7-W)) Se7'=(1./TSe)*(-Se7+Fe7) Fe8'=(1./TSe)*(-Fe8+heav(Ve8-W)) Se8'=(1./TSe)*(-Se8+Fe8)
AlI=Si1+Si2 Fi1'=(1./TSi)*(-Fi1+heav(Vi1-W)) Si1'=(1./TSi)*(-Si1+Fi1) Fi2'=(1./TSi)*(-Fi2+heav(Vi2-W)) Si2'=(1./TSi)*(-Si2+Fi2)
Ve1'=-Minf(Ve1)*(Ve1-0.5)-26.*Re1*(Ve1+0.95)-GCe*Ce1*(Ve1-1.2)-GHe*He1*(Ve1+0.95)-GSi*(Ve1+0.75)*AlI-GSee*(Ve1+0.0)*Se2+Ie Re1'=(1./TRe1)*(-Re1+Rinf(Ve1)) Ce1'=(1./14.)*(-Ce1+Cinf(Ve1)) He1'=(1./45.)*(-He1+3.*Ce1)
Ve2'=-Minf(Ve2)*(Ve2-0.5)-26.*Re2*(Ve2+0.95)-GCe*Ce2*(Ve2-1.2)-GHe*He2*(Ve2+0.95)-GSi*(Ve2+0.75)*AlI-GSee*(Ve2+0.0)*(Se1+Se3)+Ie Re2'=(1./TRe2)*(-Re2+Rinf(Ve2)) Ce2'=(1./14.)*(-Ce2+Cinf(Ve2)) He2'=(1./45.)*(-He2+3.*Ce2)
Ve3'=-Minf(Ve3)*(Ve3-0.5)-26.*Re3*(Ve3+0.95)-GCe*Ce3*(Ve3-1.2)-GHe*He3*(Ve3+0.95)-GSi*(Ve3+0.75)*AlI-GSee*(Ve3+0.0)*(Se2+Se4)+Ie Re3'=(1./TRe3)*(-Re3+Rinf(Ve3)) Ce3'=(1./14.)*(-Ce3+Cinf(Ve3)) He3'=(1./45.)*(-He3+3.*Ce3)
Ve4'=-Minf(Ve4)*(Ve4-0.5)-26.*Re4*(Ve4+0.95)-GCe*Ce4*(Ve4-1.2)-GHe*He4*(Ve4+0.95)-GSi*(Ve4+0.75)*AlI-GSee*(Ve4+0.0)*(Se3+Se5)+Ie Re4'=(1./TRe4)*(-Re4+Rinf(Ve4)) Ce4'=(1./14.)*(-Ce4+Cinf(Ve4)) He4'=(1./45.)*(-He4+3.*Ce4)
Ve5'=-Minf(Ve5)*(Ve5-0.5)-26.*Re5*(Ve5+0.95)-GCe*Ce5*(Ve5-1.2)-GHe*He5*(Ve5+0.95)-GSi*(Ve5+0.75)*AlI-GSee*(Ve5+0.0)*(Se4+Se6)+Ie Re5'=(1./TRe5)*(-Re5+Rinf(Ve5)) Ce5'=(1./14.)*(-Ce5+Cinf(Ve5)) He5'=(1./45.)*(-He5+3.*Ce5)
Ve6'=-Minf(Ve6)*(Ve6-0.5)-26.*Re6*(Ve6+0.95)-GCe*Ce6*(Ve6-1.2)-GHe*He6*(Ve6+0.95)-GSi*(Ve6+0.75)*AlI-GSee*(Ve6+0.0)*(Se5+Se7)+Ie Re6'=(1./TRe6)*(-Re6+Rinf(Ve6)) Ce6'=(1./14.)*(-Ce6+Cinf(Ve6)) He6'=(1./45.)*(-He6+3.*Ce6)
Ve7'=-Minf(Ve7)*(Ve7-0.5)-26.*Re7*(Ve7+0.95)-GCe*Ce7*(Ve7-1.2)-GHe*He7*(Ve7+0.95)-GSi*(Ve7+0.75)*AlI-GSee*(Ve7+0.0)*(Se6+Se8)+Ie Re7'=(1./TRe7)*(-Re7+Rinf(Ve7)) Ce7'=(1./14.)*(-Ce7+Cinf(Ve7)) He7'=(1./45.)*(-He7+3.*Ce7)
Ve8'=-Minf(Ve8)*(Ve8-0.5)-26.*Re8*(Ve8+0.95)-GCe*Ce8*(Ve8-1.2)-GHe*He8*(Ve8+0.95)-GSi*(Ve8+0.75)*AlI-GSee*(Ve8+0.0)*Se7+Ie Re8'=(1./TRe8)*(-Re8+Rinf(Ve8)) Ce8'=(1./14.)*(-Ce8+Cinf(Ve8)) He8'=(1./45.)*(-He8+3.*Ce8)
Vi1'=-Minf(Vi1)*(Vi1-0.5)-26.*Ri1*(Vi1+0.95)-GCi*Ci1*(Vi1-1.2)-GSi*(Vi1+0.75)*Si2-GSei*(Vi1-0.0)*AlE Ri1'=(1./TRi1)*(-Ri1+Rinf(Vi1)) Ci1'=(1./14.)*(-Ci1+Cinf(Vi1))
Vi2'=-Minf(Vi2)*(Vi2-0.5)-26.*Ri2*(Vi2+0.95)-GCi*Ci2*(Vi2-1.2)-GSi*(Vi2+0.75)*Si1-GSei*(Vi2-0.0)*AlE Ri2'=(1./TRi2)*(-Ri2+Rinf(Vi2)) Ci2'=(1./14.)*(-Ci2+Cinf(Vi2))
Cinf(V)=8.*(V+0.725)^2 Minf(V)=17.8+47.6*V+33.8*V*V Rinf(V)=1.24+3.7*V+3.2*V*V
aux n=(Ve1+Ve2+Ve3+Ve4+Ve5+Ve6+Ve7+Ve8)/8.
#if(Ve1-W>0)then(Q(Ve1-W)=1)else(Q(Ve1-W)=0)
@ METHOD=stiff, TOLERANCE=.00001 @ MAXSTOR=400000, TOTAL=1000, XP=t,YP=n, BELL=0 @ xmin=0.0,xmax=1000,ymin=-1,ymax=0.5 @ DT=0.01, xlo=0.0,ylo=-1.0,xhi=1000,yhi=0.5,bound=30000
done
This file has been produced by sbmlutils.
Copyright © 2017 Matthias Koenig
Redistribution and use of any part of this model, with or without modification, are permitted provided that the following conditions are met:
Redistributions of this SBML file must retain the above copyright notice, this list of conditions and the following disclaimer.
Redistributions in a different form must reproduce the above copyright notice, this list of conditions and the following disclaimer in the documentation and/or other materials provided with the distribution.